PRRs are watching you: Localization of innate sensing and signaling regulators
PRRs are watching you: Localization of innate sensing and signaling regulators. Jonathan Chow, et al. Virology. ;0:104-109. PMC4424080, F1

Viruses can enter most cells through the endocytic pathway or by crossing the plasma membrane. TLRs detect viral genomes in endosomes. Once in the cytoplasm, genomic viral RNA (vRNA) can be detected by the RLRs and activate type-I IFN through MAVS, located on mitochondria and ER membranes. Genomic viral DNA (vDNA) is detected in the cytoplasm by cGAS or in the nucleus by IFI16. Both sensors activate STING to induce type-I IFNs. cGAS and RLRs can also detect viral replication intermediates in viral factories. All pathways activate the IRF and NF-kB transcription factors to stimulate IFNB transcription.

Candidate Homo sapiens genes, from OCR of the figure and alias matching: TRIM63, CGAS, MAVS, IFNB1, NFKB1
